CCND3: pathway-derived functional interactions
Reactome functional interaction network. Organism: Homo sapiens.

CCND3 acts on [activation] SUV39H1.
CCND3 acts on [catalysis] E2F4, E2F5, RBL1, RBL2.
CCND3 acts on and is acted on by [activation, same complex, shared input] CDKN2A.
CCND3 inhibits (-) [inhibition] CBFB, CDKN1A, CDKN1B.
CCND3 inhibits (-) and is acted on by [activation, inhibition, same reaction] NCOA2.
CCND3 inhibits (-) and is acted on by [activation, inhibition] CARM1.
CCND3 is acted on by [activation, expression control, inhibition] E2F1.
CCND3 is acted on by [activation, same complex, shared input] AR.
CCND3 is acted on by [activation] CDC14A, CDC14B.
CCND3 is acted on by [catalysis] CCNH, CDK7, MNAT1.
CCND3 is acted on by [expression control] CEBPB, EGR1, FLI1, STAT3, STAT5A, STAT5B.
CCND3 is functionally linked, without direction, to [activation, catalysis, inhibition] RB1, TFDP1.
CCND3 is functionally linked, without direction, to [activation, inhibition] E2F2, E2F3, HDAC1.
CCND3 is functionally linked, without direction, to [catalysis, inhibition] TFDP2.
CCND3 is functionally linked, without direction, to [same complex, same reaction, shared input] RUNX1.
CCND3 is functionally linked, without direction, to [same complex, same reaction] CDK4, CDK6.
CCND3 is functionally linked, without direction, to [same complex, shared input] MAPK6.
CCND3 is functionally linked, without direction, to [same complex] CDK11B.
CCND3 is functionally linked, without direction, to [same reaction] CCNC, CCND1, CCND2, CCNE1, CCNE2, CDK19, CDK2, CDK8, CREBBP, EP300, FAM120B, HELZ2, MED1, MED10, MED11, MED12, MED13, MED13L, MED14, MED15, MED16, MED17, MED18, MED19, MED20, MED21, MED22, MED23, MED24, MED25, MED26, MED27, MED28, MED29, MED30, MED31, MED4, MED6, MED7, MED8, MED9, NCOA1, NCOA3, PPARG, PPARGC1A, RXRA, THRAP3.